# DeoR family transcriptional regulator, ulaG and ulaABCDEF operon transcriptional repressor
KEGG ortholog K03477
Symbol: ulaR

[Functional classification]
  KEGG Orthology (KO) > Brite Hierarchies > Protein families: genetic information processing > Transcription factors
  Transcription factors > Prokaryotic type > Helix-turn-helix > DeoR family

[Genes in model organisms]
  Escherichia coli K-12 MG1655: ulaR

[Cross-references]
  COG: COG1349

[References]
  Campos E et al. The gene yjfQ encodes the repressor of the yjfR-X regulon (ula), which is involved in L-ascorbate metabolism in Escherichia coli. J Bacteriol 184:6065-8 (2002) doi:10.1128/JB.184.21.6065-6068.2002
  Campos E et al. Regulation of expression of the divergent ulaG and ulaABCDEF operons involved in LaAscorbate dissimilation in Escherichia coli. J Bacteriol 186:1720-8 (2004) doi:10.1128/JB.186.6.1720-1728.2004
